Kinetic measurements of one enzymatic reaction
Rattus norvegicus: cholesterol monooxygenase (side-chain-cleaving) (EC 1.14.15.6), Cyp11a1 (P14137). Source: Effects of S-petasin on cyclic AMP production and enzyme activity of P450scc in rat zona fasciculata-reticularis cells (PMID 15063152).
  forward direction; tissue adrenal gland; inhibited by S-Petasin; rate law Competitive inhibition; recombinant; concentration(S-Petasin) 0.0001 M, Km(Cholest-5-ene-3beta,25-diol) 4.985e-06 M, concentration(Cholest-5-ene-3beta,25-diol) 1e-06 to 0.01 M
  forward direction; tissue adrenal gland; recombinant; Km(Cholest-5-ene-3beta,25-diol) 9.26e-07 M, concentration(Cholest-5-ene-3beta,25-diol) 1e-06 to 0.01 M

Reaction: O2 + Reduced ferredoxin + Cholest-5-ene-3beta,25-diol <-> H2O + Oxidized ferredoxin + Pregnenolone + 4-Methyl-4-hydroxypentanal (SABIO-RK)